ARAP1
Type: protein
Organism: Homo sapiens
Identifier: Q96P48
Protein name: Arf-GAP with Rho-GAP domain, ANK repeat and PH domain-containing protein 1

Curated causal relations that act on it:
PTK6 (Protein-tyrosine kinase 6) up-regulates the activity of ARAP1 by phosphorylation at Tyr231 (PEFDDSDyDEVPEEG).
  Evidence (PMID 20554524; Homo sapiens, HEK-293 cell): ARAP1 associated with PTK6 in an EGF/EGF receptor (EGFR)-dependent manner. In addition, the SH2 domain of PTK6, particularly the Arg(105) residue that contacts the phosphate group of the tyrosine residue, was essential for the association. Moreover, PTK6 phosphorylated residue Tyr(231) in the N-terminal domain of ARAP1. Expression of ARAP1, but not of the Y231F mutant, inhibited the down-regulation of EGFR in HEK293 cells expressing PTK6. These results demonstrate that PTK6 enhances EGFR signaling by inhibition of EGFR down-regulation through phosphorylation of ARAP1 in breast cancer cells.